Target: UBN1
Organism: Homo sapiens
Identifier: Q9NPG3
Protein name: Ubinuclein-1

Regulation collected from pathway and interaction resources:
1. STAT6 (Signal transducer and activator of transcription 6) regulates transcription of UBN1 [PAZAR; PMID 21828071]
2. Transcription factors without a cited paper, each regulates transcription of UBN1: E2F1 [PAZAR, RegNetwork, TRED, DoRothEA confidence A]
3. Binding partners, no direction known: H3-3B [BioGRID, HINT; PMID 26159857, 33961781]; HIRA [HINT, IntAct; PMID 19029251, 22401310, 33961781]

Intercellular roles and location: intracellular, tight junction